Ap3s1 (MGI:MGI:1337062)
Organism: Mus musculus
Type: Gene Ontology causal activity model

Annotated activities:
- Ap3s1 acts causally upstream of or within vesicle-mediated transport [author statement supported by traceable reference: PMID 9714600]
- Ap3s1 acts causally upstream of or within intracellular protein transport [author statement supported by traceable reference: PMID 9714600]
Other statements:
- Ap3s1 (located in trans-Golgi network) [author statement supported by traceable reference: PMID 9714600]